Pathway: thiamine diphosphate biosynthesis
Organism: Brachyspira hyodysenteriae (strain ATCC 49526 / WA1)

Class: Cofactor biosynthesis

Sub-pathway: 4-methyl-5-(2-phosphoethyl)-thiazole from 5-(2-hydroxyethyl)-4-methylthiazole
Step 1 of 1: Hydroxyethylthiazole kinase, gene thiM (BHWA1_00131), UniProt C0QWJ2, EC 2.7.1.50
  5-(2-hydroxyethyl)-4-methylthiazole + ATP = 4-methyl-5-(2-phosphooxyethyl)-thiazole + ADP + H(+) [RHEA:24212]
  Cofactors: Mg(2+)
  Evidence for the pathway: by sequence model
